MNXR195561: R07067

Reaction: Delta(12)-prostaglandin J2 = 15-deoxy-Delta(12,14)-prostaglandin J2 + H2O
Mass and charge balanced.

The same reaction in each source database:
- KEGG R07067: Delta-12-Prostaglandin J2 <=> 15-Deoxy-Delta12,14-PGJ2 + H2O
- MetaCyc RXN-23407: Delta12,14-prostaglandin J2 => 15-deoxy-Delta12,14-prostaglandin J2 + H2O
- ModelSEED rxn04870 (R07067): delta-12-PGJ2 = H2O + 15-Deoxy-PGJ2
